MNXR206660: reaction in the MetaNetX namespace

Reaction: (2E,9Z)-octadecadienoyl-CoA + H2O = 3(S)-hydroxy-cis-9-octadecenoyl-CoA
Mass and charge balanced.
Compounds:
- (2E,9Z)-octadecadienoyl-CoA (MNXM1101947; chebi:77553), C39H62N7O17P3S, charge -4, SMILES CCCCCCCC/C=C\CCCCC/C=C/C(=O)SCCNC(=O)CCNC(=O)[C@H](O)C(C)(C)COP(=O)([O-])OP(=O)([O-])OC[C@H]1O[C@@H](N2C=NC3=C2N=CN=C3N)[C@H](O)[C@@H]1OP(=O)([O-])[O-]
- H2O (WATER; mnx:WATER), H2O, charge 0, SMILES [H]O[H]
- 3(S)-hydroxy-cis-9-octadecenoyl-CoA (MNXM1560365; vmhM:CE5161), C39H64N7O18P3S, charge -4, SMILES CCCCCCCCC=CCCCCCC(O)CC(=O)SCCN=C([O-])CCN=C([O-])C(O)C(C)(C)COP(=O)(O)OP(=O)(O)OCC1OC(N2C=NC3=C(N)N=CN=C32)C(O)C1OP(=O)([O-])[O-]

The same reaction in each source database:
- VMH RE3243C: 3(S)-hydroxy-cis-9-octadecenoyl-CoA => Water + trans,cis-2,9-octadecadienoyl-CoA
- VMH RE3243R: 3(S)-hydroxy-cis-9-octadecenoyl-CoA => Water + trans,cis-2,9-octadecadienoyl-CoA
